Purine catabolism in Homo sapiens
Subsystem of Recon3D, a genome-scale metabolic model of Homo sapiens, version 3.01. It holds 42 reactions and 33 genes.

1. 3'-Nucleotidase (AMP), Lysosomal, EC 3.1.3.2
   H2O + 3-Adenosine Monophosphate => Orthophosphate + Adenosine  (lysosome)
   Genes: ACP2 or ACP3 or ACP6 or ACP5

2. Adenosine Deaminase, EC 3.5.4.4
   H2O + H+ + Adenosine => Ammonium + Inosine  (cytosol)
   Genes: ADA
   Evidence: PMID 12381379, 15016824
   Note: Added EC- JLR

3. Facilitated Diffusion
   Adenosine [cytosol] + Inosine [extracellular space] <=> Inosine [cytosol] + Adenosine [extracellular space]
   Evidence: PMID 1550832, 8438778

4. Adenosine Deaminase, Extracellular, EC 3.5.4.4
   H+ + H2O + Adenosine => Ammonium + Inosine  (extracellular space)
   Genes: ADA
   Evidence: PMID 12381379, 15016824
   Note: adenosine deaminase has been found on cell surface in human (Gonzales-Gronow et al, JBC, 2004,279,20993-20998). IT

5. Purine-Nucleoside Phosphorylase (Inosine), EC 2.4.2.1, 2.4.2.15
   Orthophosphate + Inosine <=> Hypoxanthine + Alpha-D-Ribose 1-Phosphate  (cytosol)
   Genes: PNP
   Evidence: PMID 14706628, 6087295, 9305963
   Note: Specificity not completely determined. Can also catalyse ribosyltransferase reactions of the type catalysed by EC 2.4.2.5, nucleoside ribosyltransferase

6. Purine-Nucleoside Phosphorylase (Deoxyinosine), EC 2.4.2.1, 2.4.2.4
   Orthophosphate + Deoxyinosine <=> 2-Deoxy-D-Ribose 1-Phosphate + Hypoxanthine  (cytosol)
   Genes: PNP
   Evidence: PMID 14706628, 6087295, 9305963
   Note: Specificity not completely determined. Can also catalyse ribosyltransferase reactions of the type catalysed by EC 2.4.2.5, nucleoside ribosyltransferase

7. Purine-Nucleoside Phosphorylase (Deoxyadenosine), EC 2.4.2.1
   Orthophosphate + 2-Deoxyadenosine <=> 2-Deoxy-D-Ribose 1-Phosphate + Adenine  (cytosol)
   Genes: PNP
   Evidence: PMID 6087295, 9305963
   Note: Specificity not completely determined. Can also catalyse ribosyltransferase reactions of the type catalysed by EC 2.4.2.5, nucleoside ribosyltransferase

8. Purine-Nucleoside Phosphorylase (Deoxyguanosine), EC 2.4.2.1, 2.4.2.4
   Orthophosphate + Deoxyguanosine <=> 2-Deoxy-D-Ribose 1-Phosphate + Guanine  (cytosol)
   Genes: PNP
   Evidence: PMID 6087295, 9305963
   Note: Specificity not completely determined. Can also catalyse ribosyltransferase reactions of the type catalysed by EC 2.4.2.5, nucleoside ribosyltransferase

9. Guanine Deaminase, EC 3.5.4.3
   H2O + H+ + Guanine => Ammonium + Xanthine  (cytosol)
   Genes: GDA
   Evidence: PMID 10075721

10. Xanthine:NAD+ Oxidoreductase, EC 1.17.1.4
   H2O + NAD+ + Xanthine => H+ + NADH + Urate  (cytosol)
   Genes: XDH
   Evidence: PMID 11246119, 12632927

11. RE2591C, EC 2.5.1.18
   Urate => H+ + Urate Radical  (cytosol)
   Evidence: PMID 8325534

12. RE2605C, EC 3.4.15.1
   L-Ascorbate + Urate Radical => Urate + Monodehydroascorbate  (cytosol)
   Evidence: PMID 8325534

13. Peroxidase, EC 1.11.1.7
   Hydrogen Peroxide + Urate <=> 2 H+ + Urea + Alloxan  (cytosol)
   Genes: TPO or PRDX6
   Evidence: PMID 10600166

14. HMR 6607, EC 2.7.4.14
   H2O + Urate Radical <=> Urate + Hydroxide Ion  (cytosol)

15. Urate:Oxygen Oxidoreductase, EC 1.7.3.3
   H2O + Oxygen + Urate <=> Hydrogen Peroxide + 5-Hydroxyisourate  (cytosol)

16. RE3352C, EC 1.1.1.184
   H2O + 5-Hydroxyisourate <=> CO2 + Allantoin  (cytosol)
   Evidence: PMID 11342423, 8248161

17. Allantoinase, EC 3.5.2.5
   H2O + Allantoin <=> H+ + Allantoate  (cytosol)
   Evidence: PMID 11342423, 8248161
   Note: IT - fixed proton

18. Allantoate Amidinohydrolase, EC 3.5.3.4
   H2O + Allantoate => Urea + (S)-Ureidoglycolate  (cytosol)
   Genes: ALLC

19. Xanthine:Oxygen Oxidoreductase, EC 1.17.3.2
   H2O + Oxygen + Xanthine => Hydrogen Peroxide + Urate  (cytosol)
   Genes: XDH
   Evidence: PMID 16087479, 1643670, 16756494, 18600557, 8343533

20. Purine-Nucleoside Phosphorylase (Guanosine), EC 2.4.2.1, 2.4.2.15
   Orthophosphate + Guanosine <=> Guanine + Alpha-D-Ribose 1-Phosphate  (cytosol)
   Genes: PNP
   Evidence: PMID 6087295, 9305963
   Note: Specificity not completely determined. Can also catalyse ribosyltransferase reactions of the type catalysed by EC 2.4.2.5, nucleoside ribosyltransferase

21. HMR_9797
   H2O + H+ + Adenine => Ammonium + Hypoxanthine  (cytosol)

22. 5'-Nucleotidase (dAMP), Lysosomal, EC 3.1.3.5
   H2O + Deoxyadenosine Monophosphate => Orthophosphate + 2-Deoxyadenosine  (lysosome)
   Genes: ACP2 or ACP3 or ACP6 or ACP5
   Note: Wide specificity for 5'-nucleotides Also see EC 3.1.3.31 IT

23. 5'-Nucleotidase (AMP), Lysosomal, EC 3.1.3.5
   H2O + AMP => Orthophosphate + Adenosine  (lysosome)
   Genes: ACP2 or ACP3 or ACP6 or ACP5
   Note: Wide specificity for 5'-nucleotides Also see EC 3.1.3.31 IT

24. 5'-Nucleotidase (dGMP), Lysosomal, EC 3.1.3.5
   H2O + Dgmp => Orthophosphate + Deoxyguanosine  (lysosome)
   Genes: ACP2 or ACP3 or ACP6 or ACP5
   Note: Wide specificity for 5'-nucleotides Also see EC 3.1.3.31 IT

25. 5'-Nucleotidase (GMP), Lysosomal, EC 3.1.3.5
   H2O + Guanosine-5'-Monophosphate => Orthophosphate + Guanosine  (lysosome)
   Genes: ACP2 or ACP3 or ACP6 or ACP5
   Note: Wide specificity for 5'-nucleotides Also see EC 3.1.3.31 IT

26. Xanthine Oxidase, EC 1.17.3.2
   Oxygen + H2O + Hypoxanthine => Hydrogen Peroxide + Xanthine  (peroxisome)
   Genes: XDH
   Evidence: PMID 18538891, 18538892
   Note: IT EC 1.17.3.2. Thought to have a role in conversion of purine to allantoin which may not be relevant in humans

27. Xanthine Dehydrogenase, Peroxisomal, EC 1.17.1.4
   NAD+ + H2O + Xanthine => H+ + NADH + Urate  (peroxisome)
   Genes: XDH
   Evidence: PMID 12637268, 8670112
   Note: Acts on a variety of purines and aldehydes. The animal enzyme can be interconverted to EC 1.1.3.22 xanthine oxidase (the oxidase form). IT

28. Xanthine Oxidase, Peroxisomal, EC 1.17.3.2
   Oxygen + H2O + Xanthine => Hydrogen Peroxide + Urate  (peroxisome)
   Genes: XDH
   Evidence: PMID 12637268, 8670112
   Note: IT (1.17.3.2)

29. Pyrophosphate Phosphohydrolase, EC 3.6.1.1
   H2O + Diphosphate => H+ + 2 Orthophosphate  (peroxisome)
   Genes: LHPP or PPA2 or PPA1
   Evidence: PMID 10542310, 16300924
   Note: IT - fixed proton

30. ATP Pyrophosphohydrolase, EC 3.6.1.5
   H2O + ADP => H+ + Orthophosphate + AMP  (cytosol)
   Genes: ENTPD1 or ENTPD3 or ENTPD8
   Evidence: PMID 11278936

31. Adenosine 5-Monophosphate Phosphohydrolase, EC 3.1.3.5
   H2O + AMP => Orthophosphate + Adenosine  (mitochondrion)
   Genes: NT5C2 or NT5C1A or NT5C3A or NT5C or NT5E or NT5C1B or NT5M or NT5C1B-RDH14
   Evidence: PMID 1550832

32. AMP:Pyrophosphate Phosphoribosyltransferase, EC 2.4.2.7
   AMP + Diphosphate <=> Adenine + 5-Phospho-Alpha-D-Ribose 1-Diphosphate  (extracellular space)
   Genes: HPRT1 and APRT
   Evidence: PMID 6778226, 692402

33. Guanosine 5-Triphosphate Pyrophosphohydrolase, EC 3.6.1.19
   H2O + GTP => H+ + Diphosphate + Guanosine-5'-Monophosphate  (cytosol)
   Genes: ITPA
   Evidence: PMID 11278832, 4310599

34. NADH:Guanosine-5-Phosphate Oxidoreductase (Deaminating), EC 1.7.1.7
   Ammonium + NADP+ + Inosine-5'-Monophosphate <=> 2 H+ + NADPH + Guanosine-5'-Monophosphate  (cytosol)
   Genes: GMPR2 or GMPR
   Evidence: PMID 12009299, 12669231

35. ITP Diphosphohydrolase, EC 3.6.1.5
   H2O + Iinosine-5'-Triphosphate <=> H+ + Orthophosphate + Inosine-5'-Diphosphate  (extracellular space)
   Genes: ENTPD1 or ENTPD3 or ENTPD8
   Evidence: PMID 15652174, 16752921, 17095758

36. Mitochondrial Carrier (Mc) Tcdb:2.A.29.20.1
   ATP [cytosol] + AMP [peroxisome] <=> AMP [cytosol] + ATP [peroxisome]
   Genes: SLC25A17
   Evidence: PMID 14598172, 18406340, 9759482

37. Facilitated Diffusion
   ATP [cytosol] + Orthophosphate [mitochondrion] => Orthophosphate [cytosol] + ATP [mitochondrion]
   Evidence: PMID 8132483

38. Postulated Transport Reaction
   ATP [cytosol] + ADP [lysosome] => ADP [cytosol] + ATP [lysosome]
   Evidence: PMID 1459, 14598172, 18406340, 8132483

39. Utilized Transport
   ADP [cytosol] + ATP [peroxisome] <=> ATP [cytosol] + ADP [peroxisome]
   Evidence: PMID 1459, 14598172, 18406340, 8132483

40. Peroxidase, EC 1.11.1.7
   Hydrogen Peroxide + Urate <=> 2 H+ + Urea + Alloxan  (extracellular space)
   Genes: LPO
   Evidence: PMID 10600166

41. Peroxidase, EC 1.11.1.7
   Hydrogen Peroxide + Urate <=> 2 H+ + Urea + Alloxan  (nucleus)
   Genes: MPO
   Evidence: PMID 10600166

42. 5'-Nucleotidase (IMP), EC 3.1.3.5
   H2O + Inosine-5'-Monophosphate => Orthophosphate + Inosine  (cytosol)
   Genes: NT5C2 or NT5C1B or NT5C1B or NT5C1A or NT5C3A or NT5E
   Evidence: PMID 11133996
   Note: Wide specificity for 5'-nucleotides Also see EC 3.1.3.31

Genes: ACP2, ACP3, ACP6, ACP5, ADA, GDA, XDH, LHPP, PPA2, PPA1, ENTPD1, ENTPD3, ENTPD8, NT5C2, NT5C1A, NT5C3A, NT5C, NT5E, NT5C1B, NT5M, NT5C1B-RDH14, HPRT1, APRT, ITPA, GMPR2, GMPR, SLC25A17, TPO, PRDX6, LPO, MPO, PNP, ALLC